Data on one enzyme class from the literature (BRENDA) (part 1 of 5)
Reaction: endonucleolytic cleavage of DNA to give specific double-stranded fragments with terminal 5'-phosphates

Roberts, R.J. Restriction enzymes and their isoschizomers (1990), Nucleic Acids Res., 18, 2331-2365.
Organisms: Acetobacter aceti, Acetobacter pasteurianus, Acetobacter pasteurianus ApaLI, Acinetobacter lwoffii, Anabaena cylindrica, Anabaena subcylindrica, Aphanothece halophytica, Arthrospira platensis, Avibacterium paragallinarum, Bacillus amyloliquefaciens, Bacillus cereus, Bacillus pumilus, Bacillus subtilis, Bergeriella denitrificans, Bifidobacterium longum subsp. infantis, Brevibacillus brevis, Caryophanon latum, Cellulosimicrobium cellulans, Cereibacter sphaeroides, Chloroflexus aurantiacus, Chromobacterium violaceum, Chryseobacterium indologenes, Citrobacter freundii, Curtobacterium albidum, Dactylococcus salina, Deinococcus radiodurans, Deinococcus radiophilus, Desulfovibrio desulfuricans, Dolichospermum flos-aquae, Enterococcus durans, Enterococcus faecalis, Escherichia coli, Eucapsis sp., Flavobacterium aquatile, Frankia sp., Fusobacterium nucleatum, Geobacillus stearothermophilus, Gluconobacter oxydans, Gordonia rubripertincta, Haemophilus aegyptius, Haemophilus haemolyticus, Haemophilus influenzae, Haemophilus parahaemolyticus, Haemophilus parainfluenzae, Herpetosiphon aurantiacus, Klebsiella pneumoniae, Lactococcus cremoris, Lentzea aerocolonigenes, Lysinibacillus sphaericus, Methanococcus aeolicus, Methanothermobacter wolfeii, Methylophilus methylotrophus, Micrococcus luteus, Micrococcus lylae, Microcoleus sp., Moraxella bovis, Moraxella nonliquefaciens, Mycoplasmopsis fermentans, Neisseria lactamica, Neisseria mucosa heidelbergensis, Nocardia argentinensis, Nocardia otitidiscaviarum, Nostoc sp., Paucimonas lemoignei, Planomicrobium okeanokoites, Plesiomonas shigelloides, Proteus vulgaris, Pseudomonas fluorescens, Pseudomonas putida, Pseudomonas sp., Pseudomonas stutzeri, Psychrobacter urativorans, Rhizobium leguminosarum, Rhodococcus ruber, Salmonella enterica subsp. enterica serovar Typhi, Serratia marcescens, Sphaerotilus natans, Sphaerotilus sp., Staphylococcus aureus, Stenotrophomonas maltophilia, Streptococcus pneumoniae, Streptomyces achromogenes, Streptomyces albus, Streptomyces caespitosus, Streptomyces fimbriatus, Streptomyces phaeochromogenes, Synechocystis sp., Thalassobius gelatinovorus, Thermus aquaticus, Thermus filiformis, Thermus sp., Thermus thermophilus, Trichormus variabilis, uncultured bacterium, Vibrio sp., Weizmannia coagulans, Xanthomonas campestris, Xanthomonas campestris pv. badrii, Xanthomonas citri pv. malvacearum, Xanthomonas phaseoli pv. manihotis, Xanthomonas vasicola, [Bacillus] caldolyticus
Substrates and products: DNA + H2O -> double-stranded DNA fragments with terminal 5'-phosphates [Staphylococcus aureus, Brevibacillus brevis, Haemophilus influenzae, Thermus aquaticus, Bacillus subtilis, Thermus thermophilus, Escherichia coli, Geobacillus stearothermophilus, Cereibacter sphaeroides, Acetobacter aceti, Lysinibacillus sphaericus, Pseudomonas fluorescens, Pseudomonas sp., Pseudomonas putida, Chromobacterium violaceum, Pseudomonas stutzeri, Serratia marcescens, Enterococcus faecalis, Streptococcus pneumoniae, Bacillus cereus, Proteus vulgaris, Klebsiella pneumoniae, Micrococcus luteus, Weizmannia coagulans, Bacillus amyloliquefaciens, Bacillus pumilus, Dolichospermum flos-aquae, Vibrio sp., Streptomyces albus, Streptomyces phaeochromogenes, Citrobacter freundii, Gordonia rubripertincta, Streptomyces achromogenes, [Bacillus] caldolyticus, Lentzea aerocolonigenes, Xanthomonas campestris, Rhodococcus ruber, Methylophilus methylotrophus, Fusobacterium nucleatum, Rhizobium leguminosarum, Arthrospira platensis, Avibacterium paragallinarum, Desulfovibrio desulfuricans, Thermus sp., Aphanothece halophytica, Trichormus variabilis, Enterococcus durans, Gluconobacter oxydans, Lactococcus cremoris, Salmonella enterica subsp. enterica serovar Typhi, Synechocystis sp., Nostoc sp., Anabaena cylindrica, Methanothermobacter wolfeii, Methanococcus aeolicus, Stenotrophomonas maltophilia, Haemophilus aegyptius, Haemophilus parahaemolyticus, Bifidobacterium longum subsp. infantis, Frankia sp., Paucimonas lemoignei, Acetobacter pasteurianus, Xanthomonas citri pv. malvacearum, Thalassobius gelatinovorus, Cellulosimicrobium cellulans, Acinetobacter lwoffii, Anabaena subcylindrica, Xanthomonas phaseoli pv. manihotis, Curtobacterium albidum, Xanthomonas vasicola, uncultured bacterium, Xanthomonas campestris pv. badrii, Chloroflexus aurantiacus, Caryophanon latum, Deinococcus radiophilus, Deinococcus radiodurans, Dactylococcus salina, Eucapsis sp., Flavobacterium aquatile, Chryseobacterium indologenes, Planomicrobium okeanokoites, Herpetosiphon aurantiacus, Haemophilus haemolyticus, Haemophilus parainfluenzae, Moraxella bovis, Psychrobacter urativorans, Mycoplasmopsis fermentans, Micrococcus lylae, Moraxella nonliquefaciens, Microcoleus sp., Nocardia argentinensis, Bergeriella denitrificans, Neisseria mucosa heidelbergensis, Neisseria lactamica, Nocardia otitidiscaviarum, Plesiomonas shigelloides, Streptomyces caespitosus, Streptomyces fimbriatus, Sphaerotilus natans, Thermus filiformis, Sphaerotilus sp., Acetobacter pasteurianus ApaLI]

Roberts, R.J. Restriction and modification enzymes and their recognition sequences (1983), Nucleic Acids Res., 11, r135-r167.
Organisms: Escherichia coli
Substrates and products: DNA + H2O -> double-stranded DNA fragments with terminal 5'-phosphates

Roberts, R.J.; Macelis, D. REBASE - restriction enzymes and methylases (2001), Nucleic Acids Res., 29, 268-269.
Organisms: Escherichia coli
Substrates and products: the REBASE database contains information about recognition sites and cleavage sites
Crystal structure: database information: http://rebase.neb.com

Kang'a S.; Su, P.; Song, D.; Dunn, N.W. Rapid isolation, purification and characterisation of type II restriction enzymes from Lactococcus spp. (2000), Biotechnol. Lett., 22, 53-57.
Organisms: Lactococcus sp.
Substrates and products: DNA + H2O -> double-stranded DNA fragments with terminal 5'-phosphates

Grones, J.; Turna, J. Some properties of restriction endonucleases from Acetobacter pasteurianus (1991), Biologia (Bratisl. ), 46, 1103-1108.
Organisms: Acetobacter pasteurianus
Substrates and products: DNA + H2O -> double-stranded DNA fragments with terminal 5'-phosphates (enzyme ApaBI recognizes 35 cleavage sites on bacteriophage lamda DNA, 20 sites on adenovirus-2 DNA and 2 sites on plasmid pBR322 DNA. The recognition sequence is 5'-GCANNNNN/TGC-3'\\3'-CGT/NNNNNACG-5', enzyme ApaDI has 6 sites of cleavage on the pBR327 DNA, 7 sites on pAT153 DNA and more than 20 sites on bacteriophage lamda DNA. ApaCI cleaves linear lambda DNA at five sites, circular pBR DNA, pMRFb DNA and pHC 624 DNA at one site)
Metals and ions: Mg2+ (optimal MgCl2 concentraion: 5 mM)
pH optimum: 7.6 (enzyme form Apa BI and Apa DI); 8 (enzyme form Apa CI)

Kapfer, W.; Walter, J.; Trautner, T.A. Cloning, characterization and evolution of the BsuFI restriction endonuclease gene of Bacillus subtilis and purification of the enzyme (1991), Nucleic Acids Res., 19, 6457-6463.
Organisms: Bacillus subtilis
Natural substrates and products: DNA + H2O -> ? (primary function is the inactivation of foreign DNA invading bacteria)
Substrates and products: DNA + H2O -> double-stranded DNA fragments with terminal 5'-phosphates (the enzyme recognizes the target DNA sequence 5'CCGG and cleaves between the two cytosines to produce sticky ends with 5'CG overhangs)
Subunits: x * 40000, SDS-PAGE; x * 45600, calculation from nucleotide sequence
Molecular weight: 40000 Da (x * 40000, SDS-PAGE); 45600 Da (x * 45600, calculation from nucleotide sequence)
Storage: -20°C, stable for at least 6 months
Cloning: expression in Escherichia coli

Morgan, R.; Xiao, J.P.; Xu, S.Y. Characterization of an extremely thermostable restriction enzyme, PspGI, from a Pyrococcus strain and cloning of the PspGI restriction-modification system in Escherichia coli (1998), Appl. Environ. Microbiol., 64, 3669-3673.
Organisms: Pyrococcus sp.
Substrates and products: DNA + H2O -> double-stranded DNA fragments with terminal 5'-phosphates (cleaves DNA before the first C in the sequence 5'-CCWGG3'. W is A or T)
Temperature optimum: 75-85 °C
Temperature range: 65-85 °C (digestion of T7 DNA)
Thermal stability: 95 °C (half-life: 2 h)
Stability: enzyme remains active following 30 cycles of thermocycling
Cloning: expression in Escherichia coli via a T7 expression system
Purification: recombinant enzyme
Application: analysis (the enzyme can be used in DNA-based diagnostic applications)

Kruger, D.H.; Kupper, D.; Meisel, A.; Tierlich, M.; Reuter, M.; Schroeder, C. Restriction endonucleases functionally interacting with two DNA sites (1995), Gene, 157, 165.
Organisms: Escherichia coli
Substrates and products: DNA + H2O -> double-stranded DNA fragments with terminal 5'-phosphates (EcoRII cleaves DNA molecules with only a single recognition site or with very distant sites)
Activators (+): DNA oligoduplexes (containing the specific recognition site activate)

Wells, R.D.; Klein, R.D.; Singleton, C.K. Type II restriction enzymes (1981), The Enzymes, 3rd Ed. (Boyer, P. D. , ed. ), 14, 157-191.
Organisms: Avibacterium paragallinarum, Bacillus amyloliquefaciens, Bacillus subtilis, Cellulosimicrobium cellulans, Cereibacter sphaeroides, Desulfovibrio desulfuricans, Enterococcus faecalis, Escherichia coli, Fusobacterium nucleatum, Geobacillus stearothermophilus, Haemophilus aegyptius, Haemophilus influenzae, Herpetosiphon aurantiacus, Lysinibacillus sphaericus, Providencia stuartii, Serratia marcescens, Streptomyces achromogenes, Streptomyces albus, Thermus thermophilus, Trichormus variabilis, Xanthomonas citri pv. malvacearum, Xanthomonas vasicola, [Bacillus] caldolyticus, Haemophilus haemolyticus, Haemophilus parahaemolyticus, Haemophilus parainfluenzae, Moraxella bovis, Staphylococcus aureus, Staphylococcus aureus Sau96I, Streptococcus pneumoniae, Xanthomonas campestris pv. badrii
Substrates and products: ColE1 DNA + H2O -> ? [Escherichia coli]; d(G-G-T-5-bromodeoxyuridine-A-A-C-C) + H2O -> ? [Bacillus amyloliquefaciens, Haemophilus parainfluenzae]; d(G-G-T-T-5'-bromodeoxyuridine-C-C) + H2O -> ? [Haemophilus parainfluenzae]; d(G-G-T-T-A-A-C-C) + H2O -> ? [Haemophilus parainfluenzae]; d(pT-G-A-A-T-T-C-A) + H2O -> ? [Escherichia coli]; DNA + H2O -> double-stranded DNA fragments with terminal 5'-phosphates [Staphylococcus aureus, Haemophilus influenzae, Bacillus subtilis, Thermus thermophilus, Geobacillus stearothermophilus, Cereibacter sphaeroides, Lysinibacillus sphaericus, Serratia marcescens, Enterococcus faecalis, Streptococcus pneumoniae, Bacillus amyloliquefaciens, Streptomyces albus, Streptomyces achromogenes, [Bacillus] caldolyticus, Fusobacterium nucleatum, Avibacterium paragallinarum, Desulfovibrio desulfuricans, Trichormus variabilis, Haemophilus aegyptius, Haemophilus parahaemolyticus, Xanthomonas citri pv. malvacearum, Providencia stuartii, Cellulosimicrobium cellulans, Xanthomonas vasicola, Xanthomonas campestris pv. badrii, Herpetosiphon aurantiacus, Haemophilus haemolyticus, Haemophilus parainfluenzae, Moraxella bovis, Staphylococcus aureus Sau96I]; DNA + H2O -> double-stranded DNA fragments with terminal 5'-phosphates (ColE1 DNA) [Escherichia coli]; DNA + H2O -> double-stranded DNA fragments with terminal 5'-phosphates (pBR322 DNA) [Escherichia coli]; DNA + H2O -> double-stranded DNA fragments with terminal 5'-phosphates (SV40 DNA) [Escherichia coli]; DNA + H2O -> double-stranded DNA fragments with terminal 5'-phosphates (lambda DNA) [Escherichia coli]; lambda DNA + H2O -> ? [Escherichia coli]; NTP14 DNA + H2O -> ? [Bacillus amyloliquefaciens]; pBR322 DNA + H2O -> ? [Escherichia coli]; pJC linearized plasmid DNA + H2O -> ? [Bacillus amyloliquefaciens]; pJC80 DNA + H2O -> ? [Bacillus amyloliquefaciens]; SV40 DNA + H2O -> ? [Escherichia coli]
Metals and ions: Co2+ (can replace for Mg2+) [Escherichia coli]; Mg2+ (required) [Staphylococcus aureus, Haemophilus influenzae, Bacillus subtilis, Thermus thermophilus, Escherichia coli, Geobacillus stearothermophilus, Cereibacter sphaeroides, Lysinibacillus sphaericus, Serratia marcescens, Enterococcus faecalis, Streptococcus pneumoniae, Bacillus amyloliquefaciens, Streptomyces albus, [Bacillus] caldolyticus, Fusobacterium nucleatum, Avibacterium paragallinarum, Desulfovibrio desulfuricans, Trichormus variabilis, Haemophilus aegyptius, Haemophilus parahaemolyticus, Xanthomonas citri pv. malvacearum, Providencia stuartii, Cellulosimicrobium cellulans, Xanthomonas vasicola, Xanthomonas campestris pv. badrii, Herpetosiphon aurantiacus, Haemophilus haemolyticus, Haemophilus parainfluenzae, Moraxella bovis]; Mg2+ (optimal concentration is 20 mM) [Lysinibacillus sphaericus]
KM: 0.0004 mM for ColE1 DNA (EcoRI, activated by Co2+, 37°C) [Escherichia coli]; 0.003-0.008 mM for ColE1 DNA (EcoRI, activated by Mg2+) [Escherichia coli]; 0.005 mM for pBR322 DNA (EcoRI, 37°C) [Escherichia coli]; 0.01 mM for Lambda DNA (EcoRI, 37°C) [Escherichia coli]; 0.03 mM for d(G-G-T-5-bromodeoxyuridine-A-A-C-C) [Haemophilus parainfluenzae]; 0.03 mM for SV40 DNA (EcoRI, 37°C) [Escherichia coli]; 0.03 mM for d(G-G-T-5-bromodeoxyuridine-A-A-C-C) (Hpa, 25°C) [Bacillus amyloliquefaciens]; 0.18 mM for d(G-G-T-T-A-A-C-C) (HpaI, 25°C) [Haemophilus parainfluenzae]; 0.3-0.36 mM for pJC80 DNA (BamHI, 37°C) [Bacillus amyloliquefaciens]; 0.9 mM for pJC linearized plasmid DNA (BamHI, 37°C) [Bacillus amyloliquefaciens]; 7 mM for d(pT-G-A-A-T-T-C-A) (EcoR1, 12 C) [Escherichia coli]
kcat: 0.0167 s-1 for ColE1 DNA (EcoRI, activated by Co2+, 37°C) [Escherichia coli]; 0.0217 s-1 for Lambda DNA (EcoR1, 37°C) [Escherichia coli]; 0.025 s-1 for SV40 DNA (EcoR1, 37°C) [Escherichia coli]; 0.0267 s-1 for NTP14 DNA (BamHI, 37°C) [Bacillus amyloliquefaciens]; 0.03 s-1 for pBR322 DNA (EcoRI, pBR322, 37°C) [Escherichia coli]; 0.0367 s-1 for pJC80 DNA (BamHI, 37°C) [Bacillus amyloliquefaciens]; 0.0667 s-1 for d(pT-G-A-A-T-T-C-A) (EcoRI, 12°C) [Escherichia coli]; 0.0667-0.133 s-1 for ColE1 DNA (EcoRI, activated by Mg2+) [Escherichia coli]; 600 s-1 for d(G-G-T-5-bromodeoxyuridine-A-A-C-C) [Haemophilus parainfluenzae]; 600 s-1 for d(G-G-T-5-bromodeoxyuridine-A-A-C-C) (Hpa, 25°C) [Bacillus amyloliquefaciens]; 2830 s-1 for d(G-G-T-T-A-A-C-C) (HpaI, 25°C) [Haemophilus parainfluenzae]
Molecular weight: 20000 Da (enzyme DpnI) [Streptococcus pneumoniae]; 22000 Da (enzyme BamHI) [Bacillus amyloliquefaciens]; 24000 Da (enzyme HhaII) [Haemophilus haemolyticus]; 25000 Da (enzyme BclI) [[Bacillus] caldolyticus]; 26000 Da (enzyme BstI) [Geobacillus stearothermophilus]; 27000 Da (enzyme BglII) [Bacillus subtilis]; 28500 Da (enzyme EcoRI) [Escherichia coli]; 31000 Da (enzyme BglI) [Bacillus subtilis]; 40000 Da (enzyme HpaII) [Haemophilus parainfluenzae]; 68000 Da (enzyme BsuI) [Bacillus subtilis]; 70000 Da (enzyme HindII) [Haemophilus influenzae]; 70000 Da (enzyme DpnII) [Streptococcus pneumoniae]; 95000 Da (enzyme Tth111II) [Thermus thermophilus]
pH optimum: 6.8 (HpaII) [Haemophilus parainfluenzae]; 7.1-7.5 (EcoRI) [Escherichia coli]; 7.4 (PstI) [Providencia stuartii]; 7.4 (Sau96I) [Staphylococcus aureus]; 7.4 (HphI) [Haemophilus parahaemolyticus]; 7.4 (Tth111I) [Thermus thermophilus]; 7.4 (HaeII) [Haemophilus aegyptius]; 7.4 (HhaI) [Haemophilus haemolyticus]; 7.4 (BclI) [[Bacillus] caldolyticus]; 7.5-9 (AvaII) [Trichormus variabilis]; 7.5 (HinfI) [Haemophilus influenzae]; 7.5 (Tth111II) [Thermus thermophilus]; 7.5 (HaeIII) [Haemophilus aegyptius]; 7.5 (Sau3AI) [Staphylococcus aureus]; 7.5 (XmaI) [Xanthomonas citri pv. malvacearum]; 7.5 (Sfa) [Enterococcus faecalis]; 7.5 (SmaI) [Serratia marcescens]; 7.5 (DdeI) [Desulfovibrio desulfuricans]; 7.5-8.5 (HgiAI) [Herpetosiphon aurantiacus]; 7.5-8 (HindII) [Haemophilus influenzae]; 7.5-8 (BstI) [Geobacillus stearothermophilus]; 7.5-8.8 (AvaI) [Trichormus variabilis]; 7.6 (DpnI and DpnII) [Streptococcus pneumoniae]; 7.7-8.1 (HpaI) [Haemophilus parainfluenzae]; 7.9 (AluI) [Cellulosimicrobium cellulans]; 7.9 (MboI and MboII) [Moraxella bovis]; 7.9 (SalI and SalPI) [Streptomyces albus]; 7.9 (XmaII) [Xanthomonas citri pv. malvacearum]; 7.9 (HgaI) [Avibacterium paragallinarum]; 7.9 (RsaI) [Cereibacter sphaeroides]; 7.9 (Fnu4HI, FnuDII and FnuEI) [Fusobacterium nucleatum]; 7.9 (XhoI) [Xanthomonas vasicola]; 7.9 (XbaI) [Xanthomonas campestris pv. badrii]; 8-8.5 (Bsp) [Lysinibacillus sphaericus]; 8-9 (HindIII) [Haemophilus influenzae]; 8.2 [Lysinibacillus sphaericus]; 8.2 (XmaIII) [Xanthomonas citri pv. malvacearum]; 8.5 (BamHI) [Bacillus amyloliquefaciens]; 9 (HhaII) [Haemophilus haemolyticus]; 9.5 (BglI and BglII) [Bacillus subtilis]
Temperature optimum: 25 °C (XmaIII) [Xanthomonas citri pv. malvacearum]; 25-37 °C (SmaI) [Serratia marcescens]; 30 °C (Sau96I and Sau3AI) [Staphylococcus aureus]; 30-40 °C (BglI and BglII) [Bacillus subtilis]; 30-45 °C (HgiAI) [Herpetosiphon aurantiacus]; 34 °C (RsaI) [Cereibacter sphaeroides]; 37 °C (HaeII) [Haemophilus aegyptius]; 37 °C (XhoI) [Xanthomonas vasicola]; 37 °C (SalI and SalPI) [Streptomyces albus]; 37 °C (DdeI) [Desulfovibrio desulfuricans]; 37 °C (MboI and MboII) [Moraxella bovis]; 37 °C (Sfa) [Enterococcus faecalis]; 37 °C (FnuEI, FnuHI and FnuDII) [Fusobacterium nucleatum]; 37 °C (HpaII) [Haemophilus parainfluenzae]; 37 °C (XmaI and XmaII) [Xanthomonas citri pv. malvacearum]; 37 °C (HphI) [Haemophilus parahaemolyticus]; 37 °C (XbaI) [Xanthomonas campestris pv. badrii]; 37 °C (HgaI) [Avibacterium paragallinarum]; 37 °C (HinfI, Hind II and HindIII) [Haemophilus influenzae]; 37 °C (HhaI and HhaII) [Haemophilus haemolyticus]; 37 °C (DpnI, DPNII) [Streptococcus pneumoniae]; 37 °C (Ava I and AvaII) [Trichormus variabilis]; 37 °C (AluI) [Cellulosimicrobium cellulans]; 37 °C (PstI) [Providencia stuartii]; 37 °C (Bsp) [Lysinibacillus sphaericus]; 37 °C (EcoRI) [Escherichia coli]; 37 °C (BamHI) [Bacillus amyloliquefaciens]; 45 °C (HpaI) [Haemophilus parainfluenzae]; 50 °C (BclI) [[Bacillus] caldolyticus]; 55 °C (BstPI) [Streptomyces achromogenes]; 60-65 °C (BstI) [Geobacillus stearothermophilus]; 60-70 °C (Tth111I) [Thermus thermophilus]; 65-70 °C (Tth111II) [Thermus thermophilus]; 70 °C (HaeIII) [Haemophilus aegyptius]

Enzyme: EC 3.1.21.4: type II site-specific deoxyribonuclease.
Class: Hydrolases > Acting on ester bonds > Endodeoxyribonucleases producing 5'-phosphomonoesters
Synonyms: More, EC 3.1.23, EC 3.1.24, type II restriction enzyme, nuclease, restriction endodeoxyribo-, DNA restriction endonuclease, DNA restriction enzyme, nuclease, deoxyribonucleic restriction endo-, restriction endodeoxyribonuclease, restriction endonuclease, restriction enzyme, ApaI, Apa BI, Apa CI, Apa DI, ApaLI, R.BsuFI, PspGI, EcoRI, EcoRII, EcoRV, Eco311, Eco47III, Eco571, EciI, PstI, HindIII, HindII, HinfI, endoR*Bsp, AatII, AflII, AflIII, AgeI, AhaIII, AluI, AlwNI, AsuI, AsuII, AvaI, AvaII, AvaIII, AvrII, XmnI, BamHI, BbvI, BbvII, BcefI, BcgI, BclI, BglI, BglII, BinI, BpuIOI, BsaAI, BsaBI, BsrI, BstEII, BstXI, BsmI, BsmAI, BsePI, XmaIII, XhoI, XhoII, Bsp CI, BspGI, BspHI, BspMI, BSPMII, XcmI, XbaI, CauII, CfrI, Cfr101, ClaI, CviJI, DdeI, DpnII, DpnI, DraII, DraIII, DrdI, DrdII, DsaI, VspI, EspI, Esp3I, FauI, FinI, Fnu4HI, FnuSII, FokI, FseI, GdiII, GsuI, HaeI, HaeII, HaeIII, HgaI, HgiAI, HgiEII, HgiJII, HgiCI, HhaI, HpaI, HpaII, HphI, KpnI, Ksp6321, MaeI, MaeII, MaeIII, MboI, MboII, McrI, MfeI, MluI, MlyI, MmeI, MnlI, MstI, MwoI, NaeI, NarI, NcoI, NdeI, NheI, NlaIII, NlaIV, NotI, NruI, NspBII, PflMI, PleI, PmaCI, PpuMI, PshAI, PvuI, PvuII, RleAI, RsaI, SacI, SacII, SalI, SauI, Sau3AI, sau96I, ScaI, ScrFI, SduI, SecI, SfaNI, SfeI, SfiI, SgrAI, SmaI, SnaI, SnaBI, SpeI, SphI, SpiI, SspI, StuI, StyI, TaqI, TaqII, TfiI, Tsp451, TspEI, Tth111I, Tth111II, Uba1105I, Uba1108I, EcoP15I, Endonuclease AbrI, Endonuclease AccI, Endonuclease AgeI, Endonuclease ApaLI, Endonuclease AvaI, Endonuclease BamHI, Endonuclease BanI, Endonuclease BglI, Endonuclease BglII, Endonuclease BsoBI, Endonuclease Bsp6I, Endonuclease BstVI, Endonuclease BsuBI, Endonuclease BsuFI, Endonuclease BsuRI, Endonuclease CeqI, Endonuclease Cfr10I, Endonuclease Cfr9I, Endonuclease CfrBI, Endonuclease CviAII, Endonuclease CviJI, Endonuclease DdeI, Endonuclease DpnI, Endonuclease DpnII, Endonuclease Eco47I, Endonuclease Eco47II, Endonuclease EcoRI, Endonuclease EcoRII, Endonuclease EcoRV, Endonuclease FokI, Endonuclease HaeII, Endonuclease HaeIII, Endonuclease HgAI, Endonuclease HgiBI, Endonuclease HgiCI, Endonuclease HgiCII, Endonuclease HgiDI, Endonuclease HgiEI, Endonuclease HgiGI, Endonuclease HhaII, Endonuclease HincII, Endonuclease HindII, Endonuclease HindIII, Endonuclease HindVP, Endonuclease HinfI, Endonuclease HpaI, Endonuclease HpaII, Endonuclease HphI, Endonuclease KpnI, Endonuclease LlaDCHI, Endonuclease MamI, Endonuclease MboI, Endonuclease MboII, Endonuclease MjaI, Endonuclease MjaII, Endonuclease MjaIII, Endonuclease MjaIV, Endonuclease MjaV, Endonuclease MjaVIP, Endonuclease MspI, Endonuclease MthTI, Endonuclease MthZI, Endonuclease MunI, Endonuclease MwoI, Endonuclease NaeI, Endonuclease NgoBI, Endonuclease NgoBV, Endonuclease NgoFVII, Endonuclease NgoMIV, Endonuclease NgoPII, Endonuclease NlaIII, Endonuclease NlaIV, Endonuclease NmeDIP, Endonuclease NspV, Endonuclease PaeR7I, Endonuclease PstI, Endonuclease PvuI, Endonuclease PvuII, Endonuclease RsrI, Endonuclease SacI, Endonuclease SalI, Endonuclease Sau3AI, Endonuclease Sau96I, Endonuclease ScaI, Endonuclease ScrFI, Endonuclease SfiI, Endonuclease SinI, Endonuclease SmaI, Endonuclease SsoII, Endonuclease StsI, Endonuclease TaqI, Endonuclease TthHB8I, Endonuclease XamI, Endonuclease XcyI, LlaII, R.AbrI, R.AccI, R.AgeI, R.ApaLI, R.AvaI, R.BamHI, R.BanI, R.BglI, R.BglII, R.BsoBI, R.Bsp6I, R.BstVI, R.BsuBI, R.BsuRI, R.CeqI, R.Cfr10I, R.Cfr9I, R.CfrBI, R.CviAII, R.CviJI, R.DdeI, R.DpnI, R.DpnII, R.Eco47I, R.Eco47II, R.EcoRI, R.EcoRII, R.EcoRV, R.FokI, R.HaeII, R.HaeIII, R.HgAI, R.HgiBI, R.HgiCI, R.HgiCII, R.HgiDI, R.HgiEI, R.HgiGI, R.HhaII, R.HincII, R.HindII, R.HindIII, R.HindVP, R.HinfI, R.HpaI, R.HpaII, R.HphI, R.KpnI, R.LlaDCHI, R.MamI, R.MboI, R.MboII, R.MjaI, R.MjaII, R.MjaIII, R.MjaIV, R.MjaV, R.MjaVIP, R.MspI, R.MthTI, R.MthZI, R.MunI, R.MwoI, R.NaeI, R.NgoBI, R.NgoBV, R.NgoFVII, R.NgoI, R.NgoMIV, R.NgoPII, R.NgoV, R.NgoVII, R.NlaIII, R.NlaIV, R.NmeDIP, R.NspV, R.PaeR7I, R.PstI, R.PvuI, R.PvuII, R.RsrI, R.SacI, R.SalI, R.Sau3AI, R.Sau96I, R.ScaI, R.ScrFI, R.SfiI, R.SinI, R.SmaI, R.SsoII, R.StsI, R.TaqI, R.TthHB8I, R.XamI, R.XcyI, PPII, type IIS restriction endonuclease, Mva1269I, Mva1269I restriction endonuclease, Cfr10I, NgoMIV, HincII, Bse634I, MunI, BsoBI, EcoO109I, MspI, BgII, BbvCI, Eco1524I, type II restriction endonuclease EcoO109I, HinP1I, BstYI, Bsu2413I, Bfi2411I, KasI, Mly113I, SfoI, EgeI, EheI, BbeI, type II restriction endonuclease, SuaI, site-specific endonuclease Bme216I, site-specific endonuclease BmeI, site-specific endonuclease BME142I, Eco31I, BmrI, AloI, TstI, SuiI, REase, CstMI, HgiEI, Hpy8I, Hpy99II, Sho27844P, NspV, typeIIS restriction endonuclease, BstF5I, McaTI, Hpy99VIIIP, MseI, MjaV, Hpy99IV, HhaII, Sse9I, BssSI, NmeDIP, CviAI, LlaDI, MspA1I, PhoI, Hpy188I, type II REase, HpyF17I, CfrBI, MjaIV, HpyAXII, type IIE restriction endonuclease, type IIS restriction enzyme, BspD6I, Nt.BspD6I, ss.BspD6I, type II restriction-modification system, type IIB restriction endonuclease, HaeVI, NmeDI, restriction endonuclease EcoRV, GGCC-specific restriction endonuclease, BspRI, type IIP restriction endonuclease, type IIP REase, MvaI, BtsI, Type IIS REase, AlfI, BaeI, BplI, BsaXI, CjeI, CspCI, restriction endonuclease SuaI, PabI, type II restriction-modification protein, site-specific type II endonuclease, BstII, EcoVIII, BspI, type II RM system, LmoJ3, LmoJ2, type II ENase, type II restriction enonuclease, PsasM2I, AcuI, type IIT restriction endonuclease BbvCI, BseRI, BseRI endonuclease, UpaP162, UPV_230, BsmBI, AfeI, UbaLAI, KpnIR, acuIRM, bbvIR, BpmI, bpmIR, fokIR, BsgI, Eco57I, eco57IR, SmuI, ecoP15Ires, BpuEI, mmeIRM, BsaWI, type IIF restriction endonuclease, aflIIR, apaLIR, bamHIR, bglIIR, ecoRIR, hindIIIR, ncoIR, pstIR, MmoSTI, SacIR
Roberts 1990, Protein: enzyme AatII, and StuI [Acetobacter aceti]; ApaLI [Acetobacter pasteurianus, Acetobacter pasteurianus ApaLI]; enzyme AlwNI [Acinetobacter lwoffii]; enzyme AcyI [Anabaena cylindrica]; enzymes AsuI and AsuII [Anabaena subcylindrica]; enzyme AhaIII [Aphanothece halophytica]; enzyme SpiI [Arthrospira platensis]; enzyme HgaI [Avibacterium paragallinarum]; enzyme BamHI [Bacillus amyloliquefaciens]; enzyme BcefI [Bacillus cereus]; enzyme BpuIOI [Bacillus pumilus]; enzyme BglI and BglII [Bacillus subtilis]; enzyme NdeI [Bergeriella denitrificans]; enzyme BinI [Bifidobacterium longum subsp. infantis]; enzyme BbvI and BbvII [Brevibacillus brevis]; enzyme ClaI [Caryophanon latum]; enzyme AluI [Cellulosimicrobium cellulans]; enzyme RsaI [Cereibacter sphaeroides]; enzyme CauII [Chloroflexus aurantiacus]; enzyme CviJI [Chromobacterium violaceum]; enzyme FinI [Chryseobacterium indologenes]; enzymes CfrI and Cfr101 [Citrobacter freundii]; enzyme BalI [Curtobacterium albidum]; enzyme DsaI [Dactylococcus salina]; enzyme DrdI and DrdII [Deinococcus radiodurans]; enzymes DraII and DraIII [Deinococcus radiophilus]; enzyme DdeI [Desulfovibrio desulfuricans]; enzymes AflII and AflIII [Dolichospermum flos-aquae]; enzyme SduI [Enterococcus durans]; enzyme SfaNI; enzyme SfeI [Enterococcus faecalis]; enzyme Eco311, Eco47III, Eco571, EcoNI, EcoRI, EcoRII, EcoRV and EciI [Escherichia coli]; enzymes EspI and Esp3I [Eucapsis sp.]; enzyme FauI [Flavobacterium aquatile]; enzyme FseI [Frankia sp.]; enzymes Fnu4HI and FnuSII [Fusobacterium nucleatum]; enzymes BsaAI, BsaBI, BsrI, BstEII, BstXI, BsmI, BsmAI, and enzyme BsePI [Geobacillus stearothermophilus]; enzyme GdiII; enzyme GsuI [Gluconobacter oxydans]; enzyme NcoI [Gordonia rubripertincta]; enzymes HaeI, HaeII and HaeIII [Haemophilus aegyptius]; enzyme HhaI [Haemophilus haemolyticus]; enzymes HindII, HindIII and HinfI [Haemophilus influenzae]; enzyme HphI [Haemophilus parahaemolyticus]; enzyme HpaII; enzymes HpaI [Haemophilus parainfluenzae]; enzymes HgiAI, HgiEII, HgiJII and enzyme HgiCI [Herpetosiphon aurantiacus]; enzyme Ksp6321; enzyme KpnI [Klebsiella pneumoniae]; enzyme ScrFI [Lactococcus cremoris]; enzyme NaeI [Lentzea aerocolonigenes]; enzyme Bsp CI, BspGI, BspHI, BspMI and enzyme BSPMII [Lysinibacillus sphaericus]; enzymes MaeI, MaeII and MaeIII [Methanococcus aeolicus]; enzyme MwoI [Methanothermobacter wolfeii]; enzyme MmeI [Methylophilus methylotrophus]; enzyme MluI [Micrococcus luteus]; enzyme MlyI [Micrococcus lylae]; enzyme MstI [Microcoleus sp.]; enzymes MboI and MboII [Moraxella bovis]; enzyme MnlI [Moraxella nonliquefaciens]; enzyme MfeI [Mycoplasmopsis fermentans]; enzyme NlaIII and NlaIV [Neisseria lactamica]; enzyme NheI [Neisseria mucosa heidelbergensis]; enzyme NarI [Nocardia argentinensis]; enzyme NotI [Nocardia otitidiscaviarum]; enzyme NspBII [Nostoc sp.]; enzyme PleI [Paucimonas lemoignei]; enzyme FokI [Planomicrobium okeanokoites]; enzyme PshAI [Plesiomonas shigelloides]; enzyme PvuII; enzymes PvuI [Proteus vulgaris]; enzyme PflMI [Pseudomonas fluorescens]; enzyme PpuMI [Pseudomonas putida]; enzyme PstI [Pseudomonas sp.]; enzyme SgrAI [Pseudomonas stutzeri]; enzyme McrI [Psychrobacter urativorans]; enzyme RleAI [Rhizobium leguminosarum]; enzyme NruI [Rhodococcus ruber]; enzyme StyI [Salmonella enterica subsp. enterica serovar Typhi]; enzyme SmaI [Serratia marcescens]; enzymes SnaI, SnaBI and SpeI [Sphaerotilus natans]; enzyme SspI [Sphaerotilus sp.]; enzyme SauI [Staphylococcus aureus]; enzyme PmaCI [Stenotrophomonas maltophilia]; enzyme DpnI [Streptococcus pneumoniae]; enzyme SacII; enzyme SacI [Streptomyces achromogenes]; enzyme SalI [Streptomyces albus]; enzyme ScaI [Streptomyces caespitosus]; enzyme SfiI [Streptomyces fimbriatus]; enzyme SphI [Streptomyces phaeochromogenes]; enzyme SecI [Synechocystis sp.]; enzyme AgeI [Thalassobius gelatinovorus]; enzyme TaqII; enzymes TaqI [Thermus aquaticus]; enzyme TfiI [Thermus filiformis]; enzymes Tsp451 and TspEI [Thermus sp.]; enzymes Tth111I and Tth111II [Thermus thermophilus]
Roberts 1990, Protein: enzyme AvaI, AvaII, AvaIII and enzyme AvrII [Trichormus variabilis]; enzymes Uba1105I and Uba1108I [uncultured bacterium]; enzyme VspI [Vibrio sp.]; enzyme BcgI [Weizmannia coagulans]; enzyme XcmI [Xanthomonas campestris]; enzyme XbaI [Xanthomonas campestris pv. badrii]; enzyme XmaIII [Xanthomonas citri pv. malvacearum]; enzyme XmnI [Xanthomonas phaseoli pv. manihotis]; enzyme XhoI and XhoII [Xanthomonas vasicola]; enzyme BclI [[Bacillus] caldolyticus]
Roberts 1990, Names used: AatII [Haemophilus influenzae]; AflII [Dolichospermum flos-aquae]; AflIII [Dolichospermum flos-aquae]; AgeI [Thalassobius gelatinovorus]; AhaIII [Aphanothece halophytica]; AluI [Cellulosimicrobium cellulans]; AlwNI [Acinetobacter lwoffii]; ApaLI [Acetobacter pasteurianus]; AsuI [Anabaena subcylindrica]; AsuII [Anabaena subcylindrica]; AvaI [Trichormus variabilis]; AvaII [Trichormus variabilis]; AvaIII [Trichormus variabilis]; AvrII [Trichormus variabilis]; BamHI [Bacillus amyloliquefaciens]; BbvI [Brevibacillus brevis]; BbvII [Brevibacillus brevis]; BcefI [Bacillus cereus]; BcgI [Weizmannia coagulans]; BclI [[Bacillus] caldolyticus]; BglI [Bacillus subtilis]; BglII [Bacillus subtilis]; BinI [Bifidobacterium longum subsp. infantis]; BpuIOI [Bacillus pumilus]; BsaAI [Geobacillus stearothermophilus]; BsaBI [Geobacillus stearothermophilus]; BsePI [Geobacillus stearothermophilus]; BsmAI [Geobacillus stearothermophilus]; BsmI [Geobacillus stearothermophilus]; Bsp CI [Lysinibacillus sphaericus]; BspGI [Lysinibacillus sphaericus]; BspHI [Lysinibacillus sphaericus]; BspMI [Lysinibacillus sphaericus]; BSPMII [Lysinibacillus sphaericus]; BsrI [Geobacillus stearothermophilus]; BstEII [Geobacillus stearothermophilus]; BstXI [Geobacillus stearothermophilus]; CauII [Chloroflexus aurantiacus]; Cfr101 [Citrobacter freundii]; CfrI [Citrobacter freundii]; ClaI [Caryophanon latum]; CviJI [Chromobacterium violaceum]; DdeI [Desulfovibrio desulfuricans]; DpnI [Streptococcus pneumoniae]; DraII [Deinococcus radiophilus]; DraIII [Deinococcus radiophilus]; DrdI [Deinococcus radiodurans]; DrdII [Deinococcus radiodurans]; DsaI [Dactylococcus salina]; EciI [Escherichia coli]; Eco311 [Escherichia coli]; Eco47III [Escherichia coli]; Eco571 [Escherichia coli]; EcoRI [Escherichia coli]; EcoRII [Escherichia coli]; EcoRV [Escherichia coli]; Esp3I [Eucapsis sp.]; EspI [Eucapsis sp.]; FauI [Flavobacterium aquatile]; FinI [Chryseobacterium indologenes]; Fnu4HI [Fusobacterium nucleatum]; FnuSII [Fusobacterium nucleatum]; FokI [Planomicrobium okeanokoites]; FseI [Frankia sp.]; GdiII [Gluconobacter oxydans]; GsuI [Gluconobacter oxydans]; HaeI [Haemophilus aegyptius]; HaeII [Haemophilus aegyptius]; HaeIII [Haemophilus aegyptius]; HgaI [Avibacterium paragallinarum]; HgiAI [Herpetosiphon aurantiacus]; HgiCI [Herpetosiphon aurantiacus]; HgiEII [Herpetosiphon aurantiacus]; HgiJII [Herpetosiphon aurantiacus]; HhaI [Haemophilus haemolyticus]; HindII [Haemophilus influenzae]; HindIII [Haemophilus influenzae]; HinfI [Haemophilus influenzae]; HpaI [Haemophilus parainfluenzae]; HpaII [Haemophilus parainfluenzae]; HphI [Haemophilus parahaemolyticus]; KpnI [Klebsiella pneumoniae]; Ksp6321 [Klebsiella pneumoniae]; MaeI [Methanococcus aeolicus]; MaeII [Methanococcus aeolicus]; MaeIII [Methanococcus aeolicus]; MboI [Moraxella bovis]; MboII [Moraxella bovis]; McrI [Psychrobacter urativorans]; MfeI [Mycoplasmopsis fermentans]; MluI [Micrococcus luteus]; MlyI [Micrococcus lylae]; MmeI [Methylophilus methylotrophus]; MnlI [Moraxella nonliquefaciens]; a complete listing of all these enzymes and their recognition sites has been produced by R.J. Roberts, this list is updated annually [Escherichia coli]; MstI [Microcoleus sp.]; MwoI [Methanothermobacter wolfeii]; NaeI [Lentzea aerocolonigenes]; NarI [Nocardia argentinensis]; NcoI [Gordonia rubripertincta]; NdeI [Bergeriella denitrificans]; NheI [Neisseria mucosa heidelbergensis]; NlaIII [Neisseria lactamica]; NlaIV [Neisseria lactamica]; NotI [Neisseria lactamica]; NruI [Nocardia otitidiscaviarum]; NspBII [Nostoc sp.]; PflMI [Pseudomonas fluorescens]; PleI [Paucimonas lemoignei]; PmaCI [Stenotrophomonas maltophilia]; PpuMI [Pseudomonas putida]; PshAI [Plesiomonas shigelloides]; PstI [Pseudomonas sp.]; PvuI [Proteus vulgaris]; PvuII [Proteus vulgaris]; RleAI [Rhizobium leguminosarum]; RsaI [Cereibacter sphaeroides]; SacI [Streptomyces achromogenes]; SacII [Streptomyces achromogenes]; SalI [Streptomyces albus]; Sau3AI [Staphylococcus aureus]
Roberts 1990, Names used: SauI [Staphylococcus aureus]; ScaI [Streptomyces caespitosus]; ScrFI [Lactococcus cremoris]; SduI [Enterococcus durans]; SecI [Synechocystis sp.]; SfaNI [Enterococcus faecalis]; SfeI [Enterococcus faecalis]; SfiI [Streptomyces fimbriatus]; SgrAI [Pseudomonas stutzeri]; SmaI [Serratia marcescens]; SnaBI [Sphaerotilus natans]; SnaI [Sphaerotilus natans]; SpeI [Sphaerotilus natans]; SphI [Streptomyces phaeochromogenes]; SpiI [Arthrospira platensis]; SspI [Sphaerotilus sp.]; StuI [Acetobacter aceti]; StyI [Salmonella enterica subsp. enterica serovar Typhi]; TaqI [Thermus aquaticus]; TaqII [Thermus aquaticus]; TfiI [Thermus filiformis]; Tsp451 [Thermus sp.]; TspEI [Thermus sp.]; Tth111I [Thermus thermophilus]; Tth111II [Thermus thermophilus]; Uba1105I [uncultured bacterium]; Uba1108I [uncultured bacterium]; VspI [Vibrio sp.]; XbaI [Xanthomonas campestris pv. badrii]; XcmI [Xanthomonas campestris]; XhoI [Xanthomonas vasicola]; XhoII [Xanthomonas vasicola]; XmaIII [Xanthomonas citri pv. malvacearum]; XmnI [Xanthomonas phaseoli pv. manihotis]
Roberts 1983, Names used: a complete listing of all these enzymes and their recognition sites has been produced by R.J. Roberts, this list is updated annually
Kang'a S.; Su 2000, Protein: subsp. cremonis LC17-1
Grones 1991, Protein: 3 enzymes: Apa BI, Apa CI and Apa DI
Grones 1991, Names used: Apa BI; Apa CI; Apa DI
Kapfer 1991, Protein: enzyme R.BsuFI
Kapfer 1991, Names used: R.BsuFI
Morgan 1998, Protein: enzyme PspGI
Morgan 1998, Names used: PspGI
Wells 1981, Protein: enzyme HhaII [Haemophilus haemolyticus]; enzyme HphI [Haemophilus parahaemolyticus]; enzyme HpaII; enzymes HpaI [Haemophilus parainfluenzae]; enzymes MboI and MboII [Moraxella bovis]; Sau96I [Staphylococcus aureus, Staphylococcus aureus Sau96I]; enzyme Dpn II; enzyme DpnI [Streptococcus pneumoniae]; enzyme XbaI [Xanthomonas campestris pv. badrii]
Wells 1981, Names used: AluI [Cellulosimicrobium cellulans]; BglI [Bacillus subtilis]; BglII [Bacillus subtilis]; DpnI [Streptococcus pneumoniae]; DpnII [Streptococcus pneumoniae]; HgiAI [Herpetosiphon aurantiacus]; HindII [Haemophilus influenzae]; HindIII [Haemophilus influenzae]; HinfI [Haemophilus influenzae]; PstI [Providencia stuartii]; RsaI [Cereibacter sphaeroides]; sau96I [Staphylococcus aureus]